Stx1b (MGI:MGI:1930705)
Organism: Mus musculus
Type: Gene Ontology causal activity model

Other statements:
- Stx1b (located in membrane) [PMID 10468580]